# UxuR regulon

Organism: Haemophilus influenzae Rd KW20
Source: RegPrecise 3
Regulator type: Transcription factor
Regulation mode: repressor
Size: 9 genes in 2 operons
Method: comparative genomics reconstruction; positions are relative to the first gene's start codon

Regulated operons:
- HI0053-uxuP-uxuQ-uxuM-kdgK-uxuB-eda. Sites: AAATTGGTATTCCAATTT at -150 (score 5.6); TATTTGGTATTCCAAAAA at -100 (score 4.7). Genes: HI0053: Oxidoreductase, zinc-binding dehydrogenase family (EC 1.1.1.-); uxuP (HI0052): predicted glucuronate TRAP transporter, periplasmic subunit; uxuQ (HI0051): predicted hexuronate TRAP transporter, small subunit; uxuM (HI0050m): predicted hexuronate TRAP transporter, large subunit; kdgK (HI0049): 2-dehydro-3-deoxygluconate kinase (EC 2.7.1.45); uxuB (HI0048): D-mannonate oxidoreductase (EC 1.1.1.57); eda (HI0047): 2-dehydro-3-deoxyphosphogluconate aldolase (EC 4.1.2.14).
- uxuR-uxuA. Sites: TTTTTGGAATACCAAATA at -78 (score 4.7); AAATTGGAATACCAATTT at -28 (score 5.6). Genes: uxuR (HI0054): Hexuronate utilization operon transcriptional repressor UxuR; uxuA (HI0055): Mannonate dehydratase (EC 4.2.1.8).

Biological process: Glucuronate utilization
Effector: Glucuronate
Regulator family: GntR/Others
Regulator locus tag: HI0054
Regulog: UxuR - Pasteurellales
